Organism: Arabidopsis thaliana
Source: AraCyc 15.0

Steps:
1. guanosine + H2O => D-ribofuranose + guanine (EC 3.2.2.1)
   no enzyme is linked to this step in the database
2. guanine + 5-phospho-α-D-ribose 1-diphosphate => GMP + diphosphate (EC 2.4.2.8)
   enzyme: guanine phosphoribosyltransferase, encoded by HGPT (AT1G71750.2); Km diphosphate 330.65 µM, GMP 50.55 µM, guanine 28.6 µM, 5-phospho-α-D-ribose 1-diphosphate 31.3 µM; evidence: experimental, PMID 17635220. Note: The kcat for the forward reaction was derived as 79.47 +/- 4.50 [PMID 17635220]. The kcat for the reverse reaction was derived as 10.42 +/- 1.53 [PMID 17635220]

Genes (1): HGPT

This is the pathway guanine and guanosine salvage II

Identifier: PWY-6599
Pathway class: Guanine and Guanosine Salvage
Part of: purine nucleosides salvage II (plant)
Evidence: experimental
References: PMID 17635220

Summary:
Many organisms can synthesize guanosine nucleotides de novo. In that route GMP (GMP) is synthesized via inosine-5'-phosphate (IMP) and xanthosine-5-phosphate (XMP), which is converted to GMP by the action of GMP synthetase, an enzyme that can use either glutamine or ammonia as substrate (see guanosine nucleotides de novo biosynthesis). Note that the free base guanine or the ribonucleoside guanosine are not produced via the de novo pathway.

Many organisms also use salvage enzymes to obtain purine bases and nucleosides and convert them to the corresponding nucleotides. The pathway described here is used by both prokaryotic and eukaryotic organisms for this purpose. For example, all parasitic protozoa (e.g. Plasmodium, Toxoplasma, Leishmania, Trypanosoma) lack the ability to synthesize purine nucleotides de novoand use this salvage pathway to convert purine bases and nucleosides obtained from their hosts to the corresponding nucleotides [PMID 3920982, 6316234]. After their uptake by specific transporters [PMID 7443300, 10743614] the purine nucleosides are first hydrolyzed to ribose and a base by nucleoside hydrolases. The bases are then converted to the concomitant nucleotides by xanthine-guanine phosphoribosyltransferase, which utilizes 5-phospho-α-D-ribose 1-diphosphate to convert the free base to the mononucleotide GMP. Nucleoside hydrolases from parasites are attractive drug targets against parasitic protozoa since no such activity has been reported thus far in mammalian cells [PMID 6396514].

The pathway has also been described in green plants.

Other routes from guanosine to GMP are described in guanine and guanosine salvage I and guanine and guanosine salvage III.
